# Focal dermal hypoplasia
KEGG disease H00949
Also called: Goltz-Gorlin syndrome
Category: Congenital malformation

Focal dermal hypoplasia (FDH), also known as Goltz-Gorlin syndrome, is a rare X-linked dominant disorder characterized by patchy dermal hypoplasia and fat herniation through skin in combination with skeletal, ocular and dental abnormalities. Skeletal dysplasia consisting of syndactyly, polydactyly, camptodactyly or ectrodactyly and ocular anomalies such as colobomas, microphthalmia or cataract are frequently reported. Mutations in the PORCN gene have been shown to cause the disease.

Genes
* PORCN (porcupine O-acyltransferase)

Pathways
* Wnt signaling pathway (hsa04310)

Networks
* WNT signaling (nt06505)

Classification
* Human diseases in ICD-11 classification > 20 Developmental anomalies > Multiple developmental anomalies or syndromes > LD27  Syndromes with skin or mucosal anomalies as a major feature
* Pathway-based classification of diseases > Signal transduction > nt06505  WNT signaling

Cross-references
* ICD-11: LD27.0Y
* MeSH: D005489
* OMIM: 305600

References
* Maalouf D et al. A novel mutation in the PORCN gene underlying a case of almost unilateral focal dermal hypoplasia. Arch Dermatol 148:85-8 (2012) PMID:22250236 [description]
* Leoyklang P et al. Three novel mutations in the PORCN gene underlying focal dermal hypoplasia. Clin Genet 73:373-9 (2008) PMID:18325042 [description, gene]
* Lombardi MP et al. Mutation update for the PORCN gene. Hum Mutat 32:723-8 (2011) PMID:21472892 [gene]
